PPFIA3 (Homo sapiens): relations recorded in Comparative Toxicogenomics Database
This database curates links between chemicals and genes. Its gene-to-gene pairs are inferred by rule, often only because both genes are linked to the same chemical, so the cited papers may not show a direct effect.

PPFIA3 has its expression controlled by NOG [PMID 27188386]; PON1 [PMID 21673326]; TGFB1 [PMID 30165855].
PPFIA3 is affected by 17beta-estradiol [PMID 30165855]; 17beta-hydroxy-5alpha-androstan-3-one [PMID 29581250]; Aflatoxin B2 alpha [PMID 30157460]; Arsenic [PMID 25304211]; BKM120 [PMID 36139627]; CGP 52608 [PMID 28238834]; FR900359 [PMID 37730182]; N(alpha)-methyl-L-tryptophan [PMID 31054353]; atrazine [PMID 22378314]; benzo[a]pyrene [PMID 27901495, 30157460]; caffeine [PMID 35688186]; cocaine [PMID 17075605]; diazinon [PMID 22964155]; dicrotophos [PMID 28302478]; dorsomorphin [PMID 27188386]; niclosamide [PMID 36318118]; phenylmercury acetate [PMID 26272509, 27188386]; sodium arsenite [PMID 28589171]; sotorasib [PMID 36139627]; trametinib [PMID 36139627]; valproic acid [PMID 25979313, 29154799].
PPFIA3 is in a complex with RORA.